Organism: Oryctolagus cuniculus (Rabbit)

Member: Sucrase-isomaltase, intestinal, gene SI, UniProt P07768, EC 3.2.1.48, 3.2.1.10
  D-maltose + H2O = alpha-D-glucose + D-glucose [RHEA:68796]
  sucrose + H2O = beta-D-fructose + alpha-D-glucose [RHEA:33795]
  Hydrolysis of (1->6)-alpha-D-glucosidic linkages in some oligosaccharides produced from starch and glycogen by alpha-amylase, and in isomaltose.
  isomaltose + H2O = alpha-D-glucose + D-glucose [RHEA:68864]
  Regulation: The glucose produced is able to inhibit SI activity both competitively, at the active site, and uncompetitively, via allosteric interactions.
  Location: Apical cell membrane; Single-pass type II membrane protein
  Evidence for the pathway: by similarity

Pathway: Carbohydrate degradation in Oryctolagus cuniculus (Rabbit).
